Mir540 (MGI:MGI:3619429)
GO-CAM causal activity model. Organism: Mus musculus.

Annotated activities:
- Mir540 acts causally upstream of or within cellular response to leukemia inhibitory factor [PMID 20439489]
- Mir540 acts causally upstream of or within long-term synaptic potentiation [PMID 25858512]